Relations of Homo sapiens GLS in HumanCyc, through Pathway Commons
These relations were computed from reaction records, so a cited paper may support only one of the underlying steps.

GLS catalyses a step that follows the step catalysed by GLUL [PMID 8551033, 9359847, 10719215]; SLC38A1 [PMID 10719215, 10891391]; SLC38A5 [PMID 10719215]; SLC3A2 [PMID 10719215]; SLC7A6 [PMID 10719215].
GLS catalyses a step that precedes the step catalysed by ABAT [PMID 10719215]; EARS2 [PMID 3214421, 10620514, 10719215, 11015561, 15779907]; EPRS1 [PMID 10719215]; FPGS [PMID 1409616, 3214421, 8662720, 10620514, 10719215, 11015561]; GAD1 [PMID 10673368, 10719215]; GAD2 [PMID 10673368, 10719215]; GCLC [PMID 9675072, 10719215, 16608839]; GCLM [PMID 9675072, 10719215, 16608839]; GLUL [PMID 10719215, 19895308]; GOT1 [PMID 7460273, 10719215, 27827456]; GOT1L1 [PMID 10719215]; GPT [PMID 1931970, 10719215]; GPT2 [PMID 10719215, 11863375]; NAGS [PMID 3214421, 7126172, 10620514, 10719215, 11015561, 12459178 and 1 more]; PSAT1 [PMID 10719215, 12633500]; RIMKLA [PMID 10719215]; SLC17A6 [PMID 10719215]; SLC17A7 [PMID 10719215]; SLC17A8 [PMID 10719215]; SLC3A2 [PMID 7358676, 10719215]; SLC7A11 [PMID 7358676, 10719215].